Pathway figure: Working Model for regulation of prostate cancer
Paper: Elucidating the Role of CD84 and AHR in Modulation of LPS-Induced Cytokines Production by Cruciferous Vegetable-Derived Compounds Indole-3-Carbinol and 3,3′-Diindolylmethane. Thomas T. Y. Wang, et al. Int J Mol Sci. 2018 Feb;19(2):339. PMC5855561, F9
Candidate Homo sapiens genes, from OCR of the figure and alias matching: CD84, AHR, IL1B, CYP1B1

Caption: Working Model for regulation of prostate cancer. Schematic diagram shows the proposed mechanism underlying the inhibitory effects of I3C and DIM on LPS induction of IL-1β mRNA and protein, mediated through AHR, and not the CD84-mediated pathway. I3C and DIM down-regulated CD84 mRNA, but not protein levels in an AHR-dependent manner. Activation of AHR is indicated by upregulation of CYP1B1, a well-documented AHR-responsive gene. The classic AHR ligand, b-NF, exerts similar effects as I3C/DIM on IL-1β, CD84, and CYP1B1 mRNA, but only b-NF inhibited LPS-induction of IL-6 mRNA levels. Solid line: Effects of I3C/DIM. Dotted line: Effects of b-NF. Bold X: Based on our data, the pathway does not occur. DIM is known to be an acid condensation product of I3C. The effectiveness of I3C and DIM on the pathway examined is best differentiated by dose dependence of the compounds. Specifically, DIM elicits an effect at a much lower concentration than I3C. However, our results indicate that both I3C and DIM can influence the AHR pathway. Hence, I3C and DIM may directly influence immune cells and also modulate cancer cell-stromal cell interaction to exert their cancer protective effects. The overall effect would reduce monocyte/macrophage infiltration, inflammation and potential for angiogenesis in the prostatic tumor. Further investigations are necessary to validate this hypothesis in vivo in prostate cancer.
